Bdkrb1: innate immunity interactions
Curated in InnateDB. Organism: Mus musculus.

Complex of 291 interactors (physical association; G3bp1 rna, Mug1 rna, Sepsecs rna, Kif24 rna, Rtn3 rna, Tmem210 rna, Bpifb5 rna, Bcas1 rna, Mamld1 rna, 4933411K16Rik rna, Mfge8 rna, Tead3 rna, Cope rna, P4htm rna, Dnttip1 rna, Rab11fip2 rna, Dnajc10 rna, Src rna, Fbxo28 rna, Fstl4 rna, Mrpl15 rna, Zc3h10 rna, Mob3b rna, Mt4 rna, Bdkrb1 rna, Hmox1 rna, 6030452D12Rik rna, Ubr3 rna, Ikbke rna, Ctnna1 rna, Dcaf7 rna, Kndc1 rna, Camk1g rna, Dcaf5 rna, Hira rna, Ranbp2 rna, Kpnb1 rna, Mink1 rna, BC025446 rna, 1700019G17Rik rna, Ddx17 rna, Taar9 rna, Pgf rna, Mapk8ip2 rna, Rps2 rna, Slc25a4 rna, Chid1 rna, Slc25a1 rna, Pycrl rna, Tmprss3 rna, Gm6460 rna, Draxin rna, Tnxb rna, Fus rna, Rangap1 rna, Stk17b rna, Gtpbp6 rna, Fgfr4 rna, Miox rna, 2310061C15Rik rna, Tnrc6c rna, Nlrc5 rna, Epn1 rna, Dlst rna, Neu1 rna, Asb13 rna, Rere rna, Luc7l2 rna, Srsf1 rna, Ccnc rna, Ebf4 rna, Chd4 rna, Mknk2 rna, Hadh rna, Scarf2 rna, 2310036O22Rik rna, Acsf2 rna, Cxcr4 rna, Ddi2 rna, Mtch2 rna, Zfp692 rna, Ifngr2 rna, March6 rna, Rundc3a rna, Snhg3 rna, Kpna2 rna, Sox15 rna, BC005537 rna, Hdac10 rna, Pcsk7 rna, Npm3 rna, Pfkl rna, Gabarap rna, Serpina10 rna, Ddx51 rna, Sdk2 rna, Csnk1g2 rna, Pi4ka rna, Rnf115 rna, Sumo3 rna, Gnpat rna, Masp2 rna, Tbrg4 rna, Vamp2 rna, Sdf2l1 rna, Alg9 rna, Cth rna, Parvg rna, Tssk5 rna, Sh3rf1 rna, Zranb2 rna, Sec24c rna, Recql5 rna, Psmd6 rna, Parl rna, Rsl24d1 rna, Rnf5 rna, Mdn1 rna, Rab4b rna, Rexo1 rna, Thumpd3 rna, Atp13a2 rna, Pou2af1 rna, Timm23 rna, Chd3 rna, Tmbim6 rna, Ifrd2 rna, Srsf5 rna, Gnas rna, Smg5 rna, Hnrnpab rna, Mal rna, Pex19 rna, Srpr rna, Rnf4 rna, Olfr1163 rna, Traf2 rna, Bap1 rna, Aspa rna, Shisa5 rna, Acaca rna, Ddx50 rna, Olfr684 rna, Rbx1 rna, Coq6 rna, Dtnb rna, Eif4g1 rna, Morc2a rna, Opn5 rna, Anapc2 rna, Lrrc33 rna, Rabggtb rna, Pdia6 rna, Tcf3 rna, Glt8d1 rna, Wdr61 rna, Inhbb rna, Adnp2 rna, Ilf3 rna, Ubp1 rna, Ranbp3 rna, R3hdm1 rna, Mcm7 rna, Xrn2 rna, Hiat1 rna, Mcm4 rna, Pa2g4 rna, P2rx4 rna, Dand5 rna, Slc29a1 rna, Elovl1 rna, Ccna2 rna, Rbm38 rna, Dtymk rna, Appbp2 rna, ORF61 rna, Mef2d rna, Mkrn1 rna, Tkt rna, Ddx49 rna, Dgkz rna, Amy1 rna, Nat10 rna, Ankzf1 rna, Cabin1 rna, Ptp4a2 rna, Lactb2 rna, Pml rna, Imp3 rna, Polr2d rna, Bst2 rna, Emd rna, 2010204K13Rik rna, D4Wsu53e rna, Lrrc71 rna, Rcl1 rna, Arhgap23 rna, Ahcy rna, Bhlhe40 rna, Cyb5r1 rna, Bag3 rna, Ivns1abp rna, Lphn1 rna, Ak2 rna, Spcs3 rna, Tug1 rna, Nedd8 rna, B4galt1 rna, Pitpnm2 rna, 2410001C21Rik rna, Actc1 rna, Rasal1 rna, Rnf123 rna, TDPOZ1 rna, 1300001I01Rik rna, Xrcc6bp1 rna, Rer1 rna, Cyb5b rna, Pcnp rna, Stmn1 rna, Nup62 rna, Gna11 rna, Ncapd2 rna, Dpp7 rna, Vipas39 rna, Arfgap1 rna, Cd72 rna, Mll2 rna, Klhdc2 rna, Mll3 rna, Rmnd1 rna, 2810008D09Rik rna, Wdr77 rna, Slc35c2 rna, Tlk2 rna, Pdcd6 rna, Irf3 rna, Rgl2 rna, Rrnad1 rna, Clk1 rna, BC005624 rna, Zcchc17 rna, Fermt3 rna, Dync1li1 rna, Ing4 rna, Ace rna, Mettl22 rna, Tef rna, Dnaja3 rna, Pafah1b3 rna, Pdcd11 rna, Atp2a1 rna, Sall1 rna, Ctsa rna, Atg4d rna, Rbm6 rna, Slc25a12 rna, Psmb7 rna, Dctn2 rna, Ino80 rna, Chtop rna, Fbxl3 rna, Bmi1 rna, Csnk1d rna, Arl1 rna, Clcn4-2 rna, Tuba3a rna, Oxct1 rna, Trim25 rna, Tbc1d23 rna, Pnp rna, Mbtd1 rna, Trim11 rna, Akt3 rna, Kif1c rna, Prpsap1 rna, Smap2 rna, Larp1 rna, Olfr456 rna, Supt4h1 rna, Spata2 rna, Uhrf1bp1l rna, Sae1 rna). rna immunoprecipitation, B cell, spleen, PMID 23553835